EC 1.20.1.1: phosphonate dehydrogenase (BRENDA) (part 3 of 3)
Reaction: phosphonate + NAD+ + H2O = phosphate + NADH + H+

Names used:
- 17X-PTDH; Stutzerimonas stutzeri [Howe 2019]
- phosphite dehydrogenase; Pseudomonas stutzeri, Ralstonia sp., Stutzerimonas stutzeri [Fogle 2007, McLachlan 2008, Beyer 2017, Ranaghan 2014, Kanda 2014, Guo 2020, Howe 2019, Stevens 2020]
- PTDH; Pseudomonas stutzeri, Alcaligenes faecalis, Methylorubrum extorquens, Nostoc punctiforme, Cupriavidus metallidurans, Stutzerimonas stutzeri [Woodyer 2003, Relyea 2005b, Fogle 2007, McLachlan 2008, Hung 2012, Zou 2012, Beyer 2017, Ranaghan 2014, Howe 2019, Stevens 2020]
- PtxD; Pseudomonas stutzeri, Ralstonia sp., Stutzerimonas stutzeri [Hirota 2012, Kanda 2014, Guo 2020, Howe 2019]

KM (mM):
- 0.017 NAD+ mutant enzyme M53A, at pH 7.3 and 25°C; Pseudomonas stutzeri [Ranaghan 2014]
- 0.017 phosphonate mutant enzyme M53N, at pH 7.3 and 25°C; Pseudomonas stutzeri [Ranaghan 2014]
- 0.022 NAD+ mutant enzyme E175A, at pH 7.3 and 25°C; Pseudomonas stutzeri [Ranaghan 2014]
- 0.028 phosphonate mutant enzyme E175A, at pH 7.3 and 25°C; Pseudomonas stutzeri [Ranaghan 2014]
- 0.064 NAD+ mutant enzyme M53N, at pH 7.3 and 25°C; Pseudomonas stutzeri [Ranaghan 2014]
- 0.1 phosphonate mutant enzyme M53A, at pH 7.3 and 25°C; Pseudomonas stutzeri [Ranaghan 2014]

kcat (1/s):
- 0.016 phosphonate mutant enzyme M53N, at pH 7.3 and 25°C; Pseudomonas stutzeri [Ranaghan 2014]
- 0.059 phosphonate mutant enzyme M53A, at pH 7.3 and 25°C; Pseudomonas stutzeri [Ranaghan 2014]
- 3.1 phosphonate mutant enzyme E175A, at pH 7.3 and 25°C; Pseudomonas stutzeri [Ranaghan 2014]

kcat/KM (1/mM/s):
- 0.59 phosphonate mutant enzyme M53A, at pH 7.3 and 25°C; Pseudomonas stutzeri [Ranaghan 2014]
- 0.92 phosphonate mutant enzyme M53N, at pH 7.3 and 25°C; Pseudomonas stutzeri [Ranaghan 2014]
- 110 phosphonate mutant enzyme E175A, at pH 7.3 and 25°C; Pseudomonas stutzeri [Ranaghan 2014]

References:
[Woodyer 2003] Woodyer, R.; van der Donk, W.A.; Zhao, H. Relaxing the nicotinamide cofactor specificity of phosphite dehydrogenase by rational design (2003), Biochemistry, 42, 11604-11614.
[Relyea 2005b] Relyea, H.A.; van der Donk, W.A. Mechanism and applications of phosphite dehydrogenase (2005), Bioorg. Chem., 33, 171-189.
[Fogle 2007] Fogle, E.J.; van der Donk, W.A. Pre-steady-state studies of phosphite dehydrogenase demonstrate that hydride transfer is fully rate limiting (2007), Biochemistry, 46, 13101-13108.
[McLachlan 2008] McLachlan, M.J.; Johannes, T.W.; Zhao, H. Further improvement of phosphite dehydrogenase thermostability by saturation mutagenesis (2008), Biotechnol. Bioeng., 99, 268-274.
[Hung 2012] Hung, J.E.; Fogle, E.J.; Christman, H.D.; Johannes, T.W.; Zhao, H.; Metcalf, W.W.; van der Donk, W.A. Investigation of the role of Arg301 identified in the X-ray structure of phosphite dehydrogenase (2012), Biochemistry, 51, 4254-4262.
[Zou 2012] Zou, Y.; Zhang, H.; Brunzelle, J.S.; Johannes, T.W.; Woodyer, R.; Hung, J.E.; Nair, N.; van der Donk, W.A.; Zhao, H.; Nair, S.K. Crystal structures of phosphite dehydrogenase provide insights into nicotinamide cofactor regeneration (2012), Biochemistry, 51, 4263-4270.
[Hirota 2012] Hirota, R.; Yamane, S.T.; Fujibuchi, T.; Motomura, K.; Ishida, T.; Ikeda, T.; Kuroda, A. Isolation and characterization of a soluble and thermostable phosphite dehydrogenase from Ralstonia sp. strain 4506 (2012), J. Biosci. Bioeng., 113, 445-450.
[Beyer 2017] Beyer, N.; Kulig, J.K.; Bartsch, A.; Hayes, M.A.; Janssen, D.B.; Fraaije, M.W. P450BM3 fused to phosphite dehydrogenase allows phosphite-driven selective oxidations (2017), Appl. Microbiol. Biotechnol., 101, 2319-2331 .
[Ranaghan 2014] Ranaghan, K.; Hung, J.; Bartlett, G.; Mooibroek, T.; Harvey, J.; Woolfson, D.; Van Der Donk, W.; Mulholland, A. A catalytic role for methionine revealed by a combination of computation and experiments on phosphite dehydrogenase (2014), Chem. Sci., 5, 2191-2199 .
[Kanda 2014] Kanda, K.; Ishida, T.; Hirota, R.; Ono, S.; Motomura, K.; Ikeda, T.; Kitamura, K.; Kuroda, A. Application of a phosphite dehydrogenase gene as a novel dominant selection marker for yeasts (2014), J. Biotechnol., 182-183, 68-73 .
[Guo 2020] Guo, Z.W.; Ou, X.Y.; Liang, S.; Gao, H.F.; Zhang, L.Y.; Zong, M.H.; Lou, W.Y. Recruiting a phosphite dehydrogenase/formamidase-driven antimicrobial contamination system in Bacillus subtilis for nonsterilized fermentation of acetoin (2020), ACS Synth. Biol., 9, 2537-2545.
[Howe 2019] Howe, G.W.; van der Donk, W.A. Temperature-independent kinetic isotope effects as evidence for a Marcus-like model of hydride tunneling in phosphite dehydrogenase (2019), Biochemistry, 58, 4260-4268.
[Stevens 2020] Stevens, D.R.; Hammes-Schiffer, S. Examining the mechanism of phosphite dehydrogenase with quantum mechanical/molecular mechanical free energy simulations (2020), Biochemistry, 59, 943-954.